RHEA:42344: p-cumate 2,3-dioxygenase

Enzyme classification: EC 1.14.12.25, p-cumate 2,3-dioxygenase
Equation: p-cumate + NADH + O2 + H(+) = (2R,3S)-2,3-dihydroxy-2,3-dihydro-p-cumate + NAD(+)
Participants:
- p-cumate: CHEBI:25822; formula C10H11O2, charge -1; SMILES CC(C)c1ccc(C(=O)[O-])cc1
- NADH [NADH(2−)]: CHEBI:57945; formula C21H27N7O14P2, charge -2; SMILES NC(=O)C1=CN([C@@H]2O[C@H](COP(=O)([O-])OP(=O)([O-])OC[C@H]3O[C@@H](n4cnc5c(N)ncnc54)[C@H](O)[C@@H]3O)[C@@H](O)[C@H]2O)C=CC1
- O2 [dioxygen]: CHEBI:15379; formula O2, charge 0; SMILES O=O
- H(+) [hydron]: CHEBI:15378; formula H, charge 1; SMILES [H+]
- (2R,3S)-2,3-dihydroxy-2,3-dihydro-p-cumate [cis-5,6-dihydroxy-4-isopropylcyclohexa-1,3-dienecarboxylate]: CHEBI:58420; formula C10H13O4, charge -1; SMILES CC(C)C1=CC=C(C(=O)[O-])[C@@H](O)[C@H]1O
- NAD(+) [NAD(1−)]: CHEBI:57540; formula C21H26N7O14P2, charge -1; SMILES NC(=O)c1ccc[n+]([C@@H]2O[C@H](COP(=O)([O-])OP(=O)([O-])OC[C@H]3O[C@@H](n4cnc5c(N)ncnc54)[C@H](O)[C@@H]3O)[C@@H](O)[C@H]2O)c1
Reaction SMILES (left to right): CC(C)C1=CC=C(C(=O)[O-])C=C1.NC(=O)C1=CN([C@@H]2O[C@H](COP(=O)([O-])OP(=O)([O-])OC[C@H]3O[C@@H](N4C=NC5=C4N=CN=C5N)[C@H](O)[C@@H]3O)[C@@H](O)[C@H]2O)C=CC1.O=O.[H+]>>CC(C)C1=CC=C(C(=O)[O-])[C@@H](O)[C@H]1O.NC(=O)C1=CC=C[N+]([C@@H]2O[C@H](COP(=O)([O-])OP(=O)([O-])OC[C@H]3O[C@@H](N4C=NC5=C4N=CN=C5N)[C@H](O)[C@@H]3O)[C@@H](O)[C@H]2O)=C1
Status: approved, chemically balanced.
Gene Ontology function: GO:0018570 p-cumate 2,3-dioxygenase activity
Cross-references: MetaCyc RXN-664; KEGG R05247

Enzymes curated in Swiss-Prot (1 proteins, 1 organisms):
- Pseudomonas putida (Arthrobacter siderocapsulatus): cmtAb, p-cumate 2,3-dioxygenase system, large oxygenase component (Q51974; curator inference; PMID:845117)

Literature: PMID:7204334, PMID:8631713, PMID:845117, PMID:7592495
